OR4A47 (Homo sapiens): relations recorded in Comparative Toxicogenomics Database
Gene-to-gene relations here were derived automatically, often by joining two papers through a shared chemical. They need not mean that one gene acts on the other.

OR4A47 has its state changed by CXCL8 [PMID 25435355, 28238931]; HSPA1A [PMID 25435355, 31730894].
OR4A47 is affected by CGP 52608 [PMID 28238834]; aflatoxin B1 [PMID 27153756]; benzo[a]pyrene [PMID 25435355, 27901495]; rifampicin [PMID 24552687].
OR4A47 is in a complex with RORA.